Regulon: ycnK regulon
Species: Bacillus subtilis 168
Database: SubtiWiki
Description: transcription repressor, DeoR family
Function: regulation of copper uptake
Locus: BSU_03960

Repressed targets (3):
Operon ycnK-ycnJ-ycnI
  - ycnK (BSU_03960), transcription repressor, DeoR family
  - ycnJ (BSU_03950), copper transporter
  - ycnI (BSU_03940), copper-binding protein
